Candidate Homo sapiens genes, from OCR of the figure and alias matching: ASNS, ATF4, EIF2A, ZBTB1
Candidate Mus musculus genes, from OCR of the figure and alias matching: oh, Asns, Atf4, Eif2a, Zbtb1

Caption: Asparagine de novo biosynthesis in driving L-asparaginase resistance. (A) ASNS catalyzes asparagine biosynthesis by using glutamine, aspartate and ATP. In proliferating mammalian cells, most aspartate is synthesized de novo by using oxaloacetate and glutamate as substrates. Since glutamate is produced through glutamine deamination, which can be further deaminated to fuel the TCA cycle to generate oxaloacetate, glutamine is the major carbon and nitrogen donor for aspartate biosynthesis []. Catabolism of asparagine to aspartate by L-asparaginase has not been reported in mammalian cells. (B) Asparagine depletion by L-asparaginase activates GCN2 pathway, leading to ATF4 accumulation, which turns on ASNS. As a result, cells synthesize more asparagine to mitigate the stress. However, ATF4 cannot be recruited to the ASNS promoter unless it is demethylated.
Paper: Asparagine: A Metabolite to Be Targeted in Cancers. Jie Jiang, et al. Metabolites. 2021 Jun;11(6):402. PMC8234323, F1
Pathway figure: Asparagine: A Metabolite to Be Targeted in Cancers
